Organism: Homo sapiens

Complexes listed under this subunit:
1. [this subunit] x2 [PDB; PDB:9rv5, PDB:6jkj]
2. NOS2 x2, [this subunit] x2 [PDB; PDB:5xn3, PDB:6jwn, PDB:6key, PDB:6jwm]

Subunit: SPSB2